FGFR1 ligand binding and activation

Organism: Homo sapiens
Source: Reactome R-HSA-190242; GO: fibroblast growth factor receptor signaling pathway (GO:0008543)

The vertebrate fibroblast growth factor receptor 1 (FGFR1) is alternatively spliced generating multiple variants that are differentially expressed during embryo development and in the adult body. The restricted expression patterns of FGFR1 isoforms, together with differential expression and binding of specific ligands, leads to activation of common FGFR1 signal transduction pathways, but may result in distinctively different biological responses as a result of differences in cellular context. FGFR1 isoforms are also present in the nucleus in complex with various fibroblast growth factors where they function to regulate transcription of target genes.
FGFR is probably activated by NCAM very differently from the way by which it is activated by FGFs, reflecting the different conditions for NCAM-FGFR and FGF-FGFR interactions. The affinity of FGF for FGFR is approximately 10e6 times higher than that of NCAM for FGFR. Moreover, in the brain NCAM is constantly present on the cell surface at a much higher (micromolar) concentration than FGFs, which only appear transiently in the extracellular environment in the nanomolar range.
References, PMID: 12141425, 12791257, 16597617, 16045455

Parent pathway: Signaling by FGFR1
Child pathways:
- FGFR1c and Klotho ligand binding and activation
- FGFR1b ligand binding and activation
- FGFR1c ligand binding and activation

Participating genes (sub-pathways included) (18): ANOS1, FGF1, FGF10, FGF17, FGF2, FGF20, FGF22, FGF23, FGF3, FGF4, FGF5, FGF6, FGF8, FGF9, FGFR1, GIPC1, KL, TGFBR3